Ajmaline
Oryctolagus cuniculus, Comparative Toxicogenomics Database, MeSH D000404

Effects on cell and tissue processes:
- Ajmaline results in increased glycolytic process, in Heart (PMID 947206)
